Gsc (goosecoid homeobox)
Mus musculus, TRRUST v2

Content: regulatory links found by sentence-based text mining and checked by hand

Repressed targets (1):
- Mixl1 (Mix paired-like homeobox): PMID 17568773, 18336814

Targets, direction not stated (2):
- Foxh1 (forkhead box H1): PMID 18336814
- Gsc2 (goosecoid homebox 2): PMID 9441739
